A biochemical reaction

## Equation
Xylitol + NAD+ <=> L-Xylulose + NADH + H+

## Compounds
* NAD+ (C00003, C21H28N7O14P2)
* NADH (C00004, C21H29N7O14P2)
* H+ (C00080, H)
* L-Xylulose (C00312, C5H10O5)
* Xylitol (C00379, C5H12O5)

## Substrate-product pairs
* NAD+ / NADH (RC00001)
* L-Xylulose / Xylitol (RC00102)

## Pathways
* Pentose and glucuronate interconversions (map00040)

This reaction is xylitol:NAD oxidoreductase.
KEGG reaction R05831

## Enzymes
* D-iditol 2-dehydrogenase (EC 1.1.1.15)
